Reaction: H+ + NADPH + O2 + 9,11-Epoxymethano-prostaglandin H2 <-> H2O + NADP+ + 19-Hydroxy-(9,11-epoxymethano)-prostaglandin H2 (SABIO-RK)
MetaNetX Reaction: MNXR131958

Homo sapiens: unspecific monooxygenase (EC 1.14.14.1), CYP4F8 (P98187). Source: Identification of CYP4F8 in human seminal vesicles as a prominent 19-hydroxylase of prostaglandin endoperoxides (PMID 10791960).
  - O2 + 9,11-Epoxymethano-prostaglandin H2 + H+ + NADPH => H2O + NADP+ + 19-Hydroxy-(9,11-epoxymethano)-prostaglandin H2; tissue semen; rate law Michaelis-Menten; recombinant; pH 7.4, 37 °C; concentration(NADPH) 0.001 M, Km(9,11-Epoxymethano-prostaglandin H2) 7e-06 M, concentration(unknown compound) 1e-08 M, concentration(9,11-Epoxymethano-prostaglandin H2) 5e-06 to 0.0002 M, Vmax 4.333 mol s^-1 mol^-1